Pathway figure: Signaling pathways induced by prolonged exposure to H
Paper: Sustained Exposure to Helicobacter pylori Lysate Inhibits Apoptosis and Autophagy of Gastric Epithelial Cells. Yang He, et al. Front Oncol. 2020;10:581364. PMC7658535, F7
Automatic matches of the figure's words to Homo sapiens gene names (unchecked): NOD1, IKBKB, GADD45B, BIRC2, BCL6, FOXO4, BNIP3, ATG12

Caption: Schematic representation of the signaling pathways induced by prolonged exposure to H. pylori. Sustained exposure to H. pylori lysate inhibits apoptosis and autophagy of gastric epithelial cells via the Nod1-NF-κB/MAPK-ERK/FOXO4 pathway, which promotes cells survival, and may contribute to the tendency toward cell malignant transformation.
